UBE2V1: pathway-derived functional interactions
Reactome functional interaction network. Organism: Homo sapiens.

UBE2V1 acts on [activation, catalysis, inhibition, shared input] CHUK, IKBKB, IKBKG.
UBE2V1 acts on [catalysis, same complex, shared input] RPS27A, UBA52, UBB, UBC.
UBE2V1 acts on [catalysis] MAP2K3, MAP2K4, MAP2K6, MAP2K7, NOD1, NOD2, RIPK2.
UBE2V1 acts on and is acted on by [activation, catalysis, same complex, shared input] IRAK1, MAP3K7, TAB1, TAB2, TRAF6.
UBE2V1 acts on and is acted on by [catalysis, same complex, shared input] UBE2N.
UBE2V1 is acted on by [activation, catalysis, same complex, shared input] TAB3.
UBE2V1 is acted on by [catalysis, same complex, shared input] IRAK4, PELI1, PELI2, PRKN.
UBE2V1 is acted on by [catalysis, shared input] BCL10, CARD11, IRF7, MALT1, MFN2, MYD88, PDPK1, PRKCQ, TLR7, TLR9, TOMM20.
UBE2V1 is acted on by [catalysis] ALPK1, IRAK2, TIFA.
UBE2V1 is acted on by [expression control] CTCF, MYC.
UBE2V1 is functionally linked, without direction, to [same complex, shared input] ARL13B, CETN1, IFT88, PARK7, PCNT.
UBE2V1 is functionally linked, without direction, to [same complex] CFTR.
UBE2V1 is inhibited by (-) [inhibition] USP18.